GABRA6 (Homo sapiens): relations recorded in Comparative Toxicogenomics Database
Pathway Commons computed the links between genes from records about chemicals. Many just mean that two genes share a chemical or a treatment in the cited papers.

GABRA6 has its state changed by ABAT [PMID 9316872, 29038840]; AKR1C3 [PMID 25463305, 29038840]; ESR1 [PMID 9316872, 19211896, 29038840]; GAD1 [PMID 9316872, 9634146, 11875278, 12376704, 15368530, 15571623 and 1 more]; SLC6A1 [PMID 9316872, 15981712, 21748804, 28621878, 29038840]; SLC6A11 [PMID 9316872, 21748804, 29038840]; SLC6A13 [PMID 9316872, 21748804, 29038840]; SRD5A1 [PMID 12957225, 25463305, 29038840].
GABRA6 is affected by 2,3,7,8-tetrachlorodibenzodioxine [PMID 21296121]; 2-palmitoylglycerol [PMID 37199045]; 3alpha-hydroxy-5beta-pregnan-20-one [PMID 29038840]; Arsenic [PMID 32525701]; Mercury [PMID 16823088]; aflatoxin B1 [PMID 27153756]; benzo[a]pyrene [PMID 22316170, 27901495]; bicuculline [PMID 29038840]; cadmium atom [PMID 24376830]; carbamazepine [PMID 25979313]; carmustine [PMID 15980968]; delta-hexachlorocyclohexane [PMID 9316872]; felbamate [PMID 17056029]; fipronil [PMID 29038840]; flumazenil [PMID 8632757]; gamma-aminobutyric acid [PMID 9316872, 29038840]; hexachlorocyclohexane [PMID 9316872]; paracetamol [PMID 26690555]; picrotoxinin [PMID 29038840]; propofol [PMID 29038840].
GABRA6 is in a complex with GABRB1; GABRB2 [PMID 14681455, 18790874, 28528665]; GABRB3 [PMID 14681455, 18790874, 19765192]; GABRD [PMID 14681455, 18790874, 19765192, 28528665]; GABRG1; GABRG2 [PMID 14681455, 18790874].